LIPA (Homo sapiens): relations recorded in Comparative Toxicogenomics Database
Gene-to-gene relations here were derived automatically, often by joining two papers through a shared chemical. They need not mean that one gene acts on the other.

LIPA has its expression controlled by NOG [PMID 27188386].
LIPA is affected by 17beta-estradiol [PMID 22574217]; 2-palmitoylglycerol [PMID 37199045]; 4,4'-sulfonyldiphenol [PMID 31601247]; Bisphenol B [PMID 34186270]; Copper [PMID 20875833]; LY294002 [PMID 12710931]; Mercury [PMID 17547211]; N(alpha)-methyl-L-tryptophan [PMID 31054353]; N-methyl-4-phenylpyridinium; N-nitrosodimethylamine [PMID 17547211]; U0126 [PMID 12710931]; Yessotoxin [PMID 30679557]; aflatoxin B1 [PMID 30157460]; antimony(0) [PMID 17547211]; benzatropine [PMID 34122009]; benzo[a]pyrene [PMID 27901495]; bisphenol A [PMID 25181051, 29275510, 30903817, 31601247, 34585602]; bisphenol F [PMID 34186270]; cadmium dichloride [PMID 23741332, 26472689]; carbamate ester [PMID 20557099]; chloropicrin [PMID 26352163]; cisplatin [PMID 27392435, 27594783]; clozapine [PMID 34122009]; copper(II) sulfate [PMID 19549813]; cyclosporin A [PMID 25562108].
LIPA is affected by deoxynivalenol [PMID 33890134]; dexamethasone [PMID 25047013]; dicrotophos [PMID 28302478]; dipotassium bis[mu-tartrato(4-)]diantimonate(2-) trihydrate [PMID 17547211]; dorsomorphin [PMID 27188386]; fulvestrant [PMID 31601247]; haloperidol [PMID 34122009]; ivermectin [PMID 32959892]; linalool [PMID 24752549]; lycopene [PMID 16886892]; methylarsonous acid [PMID 23487506]; nickel atom [PMID 14575637, 24768652, 25583101]; nickel dichloride [PMID 17547211]; paracetamol [PMID 22230336, 33387578]; paraoxon [PMID 25250848]; quercetin [PMID 21632981]; tert-butyl hydroperoxide [PMID 15336504]; thiadiazoles [PMID 20557099]; torkinib [PMID 30679557]; trichostatin A [PMID 14575637, 24935251]; tunicamycin [PMID 22378314]; valproic acid [PMID 19101580, 23179753, 24383497, 24489787, 24935251, 25192806 and 6 more].